Pathway: CTP biosynthesis via salvage pathway
Organism: Geobacillus thermodenitrificans (strain NG80-2)

Class: Pyrimidine metabolism

Sub-pathway: CTP from cytidine
Step 1 of 3: Uridine kinase, gene udk (GTNG_2481), UniProt A4IR72, EC 2.7.1.48
  uridine + ATP = UMP + ADP + H(+) [RHEA:16825]
  cytidine + ATP = CMP + ADP + H(+) [RHEA:24674]
  Location: Cytoplasm
  Evidence for the pathway: by sequence model
